Increase, Lipid peroxidation leads to Decrease, Triglyceride
Key event relationship 2097, AOP-Wiki
Upstream event: Increase, Lipid peroxidation
Downstream event: Decrease, Triglyceride

Part of:
- Excessive reactive oxygen species production leading to mortality (3) (AOP 329)